7,8-H2pterin-6-ylmethyl-l-(4-aminophenyl)-1-deoxy-D-ribitol 5'-phosphate (cpd22806) in ModelSEED biochemistry

formula C20H27N6O8P, charge -2, mass 482.0; SMILES C[C@@H]1Nc2[nH]c(=N)[nH]c(=O)c2N=C1[C@@H](C)Nc1ccc(C[C@H](O)[C@H](O)[C@H](O)COP(=O)([O-])[O-])cc1; InChIKey ZFQSHDINJYPMCG-LBCWATLXSA-L

Synonyms: [1-(2-amino-7-methyl-4-oxo-7,8-dihydro-3H-pteridin-6-yl)]ethyl-(4-aminophenyl)-1-deoxy-D-ribitol 5'-phosphate

MetaCyc CPD-10767

Formed in:
- Donor-H2 + [1-(2-amino-7-methyl-4-oxo-7,8-dihydro-3H-pteridin-6-yl)]ethyl-4-(beta-D-ribofuranosyl)aminobenzene 5'-phosphate <=> Acceptor + 7,8-H2pterin-6-ylmethyl-l-(4-aminophenyl)-1-deoxy-D-ribitol 5'-phosphate (rxn45700)
Consumed in:
- 7,8-H2pterin-6-ylmethyl-l-(4-aminophenyl)-1-deoxy-D-ribitol 5'-phosphate => 3 H+ + 7,8-H2pterin-6-yl-methyl-4-(beta-D-ribofuranosyl)aminobenzene 5'-phosphate (rxn20801)
- H2O + 7,8-H2pterin-6-ylmethyl-l-(4-aminophenyl)-1-deoxy-D-ribitol 5'-phosphate => Phosphate + 7,8-H2pterin-6-ylmethyl-l-(4-aminophenyl)-1-deoxy-D-ribitol (rxn20802)